Organism: Corynebacterium diphtheriae (strain ATCC 700971 / NCTC 13129 / Biotype gravis)

Sub-pathway: 1-deoxy-D-xylulose 5-phosphate from D-glyceraldehyde 3-phosphate and pyruvate
Step 1 of 1: 1-deoxy-D-xylulose-5-phosphate synthase, gene dxs (DIP1397), UniProt Q6NGV3, EC 2.2.1.7
  D-glyceraldehyde 3-phosphate + pyruvate + H(+) = 1-deoxy-D-xylulose 5-phosphate + CO2 [RHEA:12605]
  Cofactors: Mg(2+), thiamine diphosphate
  Evidence for the pathway: by sequence model

Pathway: 1-deoxy-D-xylulose 5-phosphate biosynthesis (metabolic intermediate biosynthesis) in Corynebacterium diphtheriae (strain ATCC 700971 / NCTC 13129 / Biotype gravis).
